Possible Homo sapiens genes, matched automatically to the figure's text: NLRP3, TLR4, BAX, GSDMD

Caption: LPS induces lung inflammation, pyroptosis and apoptosis through TLR4-mediated NF-κB signaling pathway and ROS production, then leading to activation of NLRP3 inflammasome and caspase cascade. Q3G functions against LPS via the inhibition of TLR4/NF-κB signaling, inactivation of NLRP3 inflammasome and downregulation of mitochondrial apoptosis pathway that subsequently alleviates the pulmonary injury
Paper: The inhibitory effect of quercetin-3-glucuronide on pulmonary injury in vitro and in vivo. Pei-Rong Yu, et al. J Food Drug Anal. 2023;31(2). PMC10281733, F10
Pathway figure: LPS-antagonist potential of Q3G on pulmonary injury
